Pck2 (MGI:MGI:1860456)
Organism: Mus musculus
Type: Gene Ontology causal activity model

Other statements:
- Pck2 (located in mitochondrion (part of brain)) [PMID 14651853]
- Pck2 (located in mitochondrion (part of heart)) [PMID 14651853]
- Pck2 (located in mitochondrion (part of liver)) [PMID 14651853]
- Pck2 (located in mitochondrion (part of metanephros)) [PMID 14651853]
- Pck2 (located in mitochondrion) [PMID 18614015]